# Collagen type V trimer variant 3
Organism: Canis lupus familiaris
Complex Portal accession: CPX-4118
Also called: Type V collagen variant 3
Assembly: Homotrimer

Form the fibrils of tendon, ligaments and bones, also present in skin. In bones the fibrils are mineralized with calcium hydroxyapatite.

Properties: Triple-helices consisting of about 1000 amino acids per chain forming a coiled coil structure. Each polypeptide forms a left-handed helix in which every third residue, glycine, comes into the centre of the superhelix. Propeptides (telopeptides) at both ends of the molecular precursor undergo highly complex fibrillogenesis but a significant globular region remains uncleaved. Type V collagens are located within heterotypic fibrils and might actually constitute the core of fibrils.

Gene Ontology: collagen fibril organization (GO:0030199); extracellular matrix structural constituent (GO:0005201); collagen type V trimer (GO:0005588)

Components:
1. COL5A1 (UniProt A0A8I3NPQ5), 3 copies

Evidence: biological system reconstruction evidence based on orthology evidence used in manual assertion (ECO:0005544)
References: PMID 1916105, PMID 17876790, PMID 29853175